Equation: adenosine(4) in tRNA(His) + S-adenosyl-L-methionine = 2'-O-methyladenosine(4) in tRNA(His) + S-adenosyl-L-homocysteine + H(+)
Left side:
- adenosine(4) in tRNA(His): GENERIC:10401; reactive part AMP residue (CHEBI:74411, position 4)
- S-adenosyl-L-methionine [S-adenosyl-L-methionine zwitterion]: CHEBI:59789; formula C15H23N6O5S, charge 1; SMILES C[S+](CC[C@H]([NH3+])C(=O)[O-])C[C@H]1O[C@@H](n2cnc3c(N)ncnc32)[C@H](O)[C@@H]1O
Right side:
- 2'-O-methyladenosine(4) in tRNA(His): GENERIC:10402; reactive part 2'-O-methyladenosine 5'-phosphate residue (CHEBI:74477, position 4)
- S-adenosyl-L-homocysteine [S-adenosyl-L-homocysteine zwitterion]: CHEBI:57856; formula C14H20N6O5S, charge 0; SMILES Nc1ncnc2c1ncn2[C@@H]1O[C@H](CSCC[C@H]([NH3+])C(=O)[O-])[C@@H](O)[C@H]1O
- H(+) [hydron]: CHEBI:15378; formula H, charge 1; SMILES [H+]
Reaction SMILES (left to right): *O[C@H]1[C@@H](O)[C@H](N2C=NC3=C2N=CN=C3N)O[C@@H]1COP(*)(=O)[O-].C[S+](CC[C@H]([NH3+])C(=O)[O-])C[C@H]1O[C@@H](N2C=NC3=C2N=CN=C3N)[C@H](O)[C@@H]1O>>*O[C@H]1[C@@H](OC)[C@H](N2C=NC3=C2N=CN=C3N)O[C@@H]1COP(*)(=O)[O-].NC1=NC=NC2=C1N=CN2[C@@H]1O[C@H](CSCC[C@H]([NH3+])C(=O)[O-])[C@@H](O)[C@H]1O.[H+]
Status: approved, chemically balanced.
Specific form of: a ribonucleotide in RNA + S-adenosyl-L-methionine = a 2'-O-methylribonucleotide in RNA + S-adenosyl-L-homocysteine + H(+) (RHEA:58956)

Enzymes curated in Swiss-Prot (12 proteins, 12 organisms):
- Saccharomyces cerevisiae (strain ATCC 204508 / S288c) (Baker's yeast): TRM13 (Q12383; experimental; PMID:17242307)
- Debaryomyces hansenii (strain ATCC 36239 / CBS 767 / BCRC 21394 / JCM 1990 / NBRC 0083 / IGC 2968) (Yeast) (Torulaspora hansenii): TRM13 (Q6BP10; by similarity)
- Dictyostelium discoideum (Social amoeba): trm13 (Q54BD5; by similarity)
- Eremothecium gossypii (strain ATCC 10895 / CBS 109.51 / FGSC 9923 / NRRL Y-1056) (Yeast) (Ashbya gossypii): TRM13 (Q75AT3; by similarity)
- Homo sapiens (Human): TRMT13 (Q9NUP7; by similarity)
- Kluyveromyces lactis (strain ATCC 8585 / CBS 2359 / DSM 70799 / NBRC 1267 / NRRL Y-1140 / WM37) (Yeast) (Candida sphaerica): TRM13 (Q6CP50; by similarity)
- Mus musculus (Mouse): Trmt13 (Q8BYH3; by similarity)
- Oryza sativa subsp. japonica (Rice): TRM13 (Q10B19; curator inference; PMID:28369540)
- Scheffersomyces stipitis (strain ATCC 58785 / CBS 6054 / NBRC 10063 / NRRL Y-11545) (Yeast) (Pichia stipitis): TRM13 (A3LXS6; by similarity)
- Schizosaccharomyces pombe (strain 972 / ATCC 24843) (Fission yeast): trm13 (Q9UTH1; by similarity)
- Vanderwaltozyma polyspora (strain ATCC 22028 / DSM 70294 / BCRC 21397 / CBS 2163 / NBRC 10782 / NRRL Y-8283 / UCD 57-17) (Kluyveromyces polysporus): TRM13 (A7TSF4; by similarity)
- Yarrowia lipolytica (strain CLIB 122 / E 150) (Yeast) (Candida lipolytica): TRM13 (Q6C4F8; by similarity)

Literature: PMID:17242307

Enzyme classification: EC 2.1.1.225, tRNA:m(4)X modification enzyme
Gene Ontology function: GO:0140386 tRNA (cytidine(4)/adenine(4)-2'-O-ribose)-methyltransferase activity
Cross-references: MetaCyc RXN-12479
Rhea entry RHEA:43196.
